Fbxo39: innate immunity interactions
Curated in InnateDB. Organism: Mus musculus.

- Complex of 45 interactors (physical association; Oasl1 dna, Irf7 dna, Fgl2 dna, Ccl5 dna, Edil3 dna, Hist1h2bb dna, Il10 dna, Rsad2 dna, Ccrn4l dna, Mx1 dna, Cd72 dna, Ifih1 dna, Cmpk2 dna, Zfp583 dna, Cbr2 dna, Oas3 dna, Mx2 dna, Gpr85 dna, Ifi27l2a dna, Bank1 dna, Olfr1230 dna, Oasl2 dna, Il27 dna, Stard6 dna, Ddx60 dna, Ddhd1 dna, Nusap1 dna, Nt5c3 dna, Rtp4 dna, Mrto4 dna, Cenpw dna, Htr2a dna, Siglec1 dna, Fbxo39 dna, Rad51 dna, Usp18 dna, Cdkn2c dna, Rdh14 dna, Plk1 dna, Ddx58 dna, Gm5129 dna, Dhx58 dna). chromatin immunoprecipitation assay, macrophage, bone marrow, PMID 22982991